Organism: Streptococcus pneumoniae serotype 2 (strain D39 / NCTC 7466)

Member: Phosphatidylglycerol--prolipoprotein diacylglyceryl transferase, gene lgt (SPD_1243), UniProt Q04JT8, EC 2.5.1.145
  L-cysteinyl-[prolipoprotein] + a 1,2-diacyl-sn-glycero-3-phospho-(1'-sn-glycerol) = an S-1,2-diacyl-sn-glyceryl-L-cysteinyl-[prolipoprotein] + sn-glycerol 1-phosphate + H(+) [RHEA:56712]
  Location: Cell membrane; Multi-pass membrane protein
  Function: Catalyzes the transfer of the diacylglyceryl group from phosphatidylglycerol to the sulfhydryl group of the N-terminal cysteine of a prolipoprotein, the first step in the formation of mature lipoproteins.
  Evidence for the pathway: by sequence model

Pathway: lipoprotein biosynthesis (diacylglyceryl transfer) (protein modification) in Streptococcus pneumoniae serotype 2 (strain D39 / NCTC 7466).
